Organism: Pseudomonas aeruginosa PAO1
Location: Cytoplasmic
General function: protein secretion by the type VI secretion system, protein secretion by the type VI secretion system
Specific function: protein binding

Protein: Fha2 (fha2, PA1665)